Text mining of the figure suggests these Homo sapiens genes: MIR26B, ENO1, TG

Caption: Antidiabetic mechanism of cinnamaldehyde in both in vitro and in vivo studies. (A) Probable mechanism of the effects of CA and metformin on insulin-resistant adipocytes (3T3L1 cells), with both increasing miR26-b expression with a concomitant reduction in miR320 expression through the GLUT4 dependent pathway. (B) Summarized mechanism of combination of CA and kaempferol for regulating glucose and lipid metabolism via AMPK in a diabetic mouse model, with green colored arrows indicating the pathways facilitated by their synergistic effect, while upward and downward arrows denote upregulation and downregulation, respectively. (C,D) Effects of CA and glyburide/metformin on gestational diabetes in fat–sucrose diet/streptozotocin-inducted rats with periodic acid-Schiff (PAS)-stained placenta images showing placenta glycogen content, showing several-fold increases in gestational placenta compared to control (C), along with a plot revealing a significant decline in PAS H-score for both CA and glyburide/metformin-treated gestational diabetic rats. The arrowheads in (C) represent PAS-positive glycogen storage cells, while normal arrows denote PAS-positive spongiotrophoblast cells. (E) A schematic diagram showing the fabrication of pH-responsive TNT-CA and its anti-inflammatory, osteogenic and antibacterial effects on a simulated diabetes condition using RAW 264.7 cells, BMSC cells and Streptococcus mutans/Porphyromonas gingivalis bacteria. Different letters (a–c) in (D) indicate statistically significant data at p < 0.05. B, basal layer; L, labyrinth layer; TNT-CA, titanium dioxide-cinnamaldehyde; HG/HG + LPS, high-glucose- or high-glucose plus lipopolysaccharide-induced BMSCs; BMSCs, bone marrow mesenchymal stromal cells; RAW 264.7 cells, macrophage cells; Ti, titanium; IL-10, interleukin-10; M1, iNOS marker (inducible nitric oxide synthase); M2, CD163 marker (cluster of differentiation 163); APTES, 3-aminopropyltriethoxysilane; ATP, adenosine triphosphate; AMP, adenosine monophosphate; AMPK, adenosine monophosphate kinase; FA, fatty acid; TG, triglyceride; ACC, acetyl-CoA carboxylase; TCA, tricarboxylic acid cycle; ENO1, enolase 1; KP, kaempferol; CA, cinnamaldehyde; PAS H-score, periodic acid-Schiff histochemical score. Adapted with permission from Naghiaee et al. [123], Gao et al. [125], Hosni et al. [122] and Lee et al. [131]
Paper: Recent Advances on the Analysis and Biological Functions of Cinnamaldehyde and Its Derivatives. Roghayeh Karimirad, et al. Antioxidants (Basel). 2025 Jul;14(7). PMC12291693, F7
Pathway figure: Antidiabetic mechanism of cinnamaldehyde in both in vitro and in vivo studies
